Organism: Escherichia coli
Category: Metabolite Pathway / Metabolic

Summary:
The citric acid cycle (also named tricarboxylic acid (TCA) cycle or the Krebs cycle), is a collection of 9 enzyme-catalyzed chemical reactions that occur in all living cells undergoing aerobic respiration. The citric acid cycle itself was officially identified in 1937 by Hans Adolf Krebs, who received the Nobel Prize for this discovery in 1953. In eukaryotes, the citric acid cycle occurs in the mitochondria. In prokaryotes, the TCA cycle occurs in the cytoplasm. The TCA cycle starts with acetyl-CoA, which is the “fuel†for the entire cycle. This important molecule comes from the breakdown of glycogen (a stored form of glucose), fats, and many amino acids. At beginning, acetyl-CoA first transfers its 2-carbon acetyl group to the 4-carbon acceptor compound called oxaloacetate to form the 6-carbon compound (citrate) for which the cycle is named. The resulting citrate will have numbers of chemical transformations, whereby it loses one carboxyl group (leading to the 5-carbon compound called alpha-ketoglutarate) and then a second carboxyl group (leading to the 4-carbon compound called succinate). Succinate molecule is further oxidized to fumarate, then malate and finally oxaloacetate. The regeneration of the 4-carbon oxaloacetate, allows the TCA cycle to continue. Oxidation step generates energy that is transferring energy-rich electrons for NAD+ to form NADH in TCA cycle. Each acetyl group will generate 3 NADH in TCA cycle.

Reactions and transport:
1. Water + Oxalacetic acid + Acetyl-CoA => Coenzyme A + Citric acid + Hydrogen Ion; catalysed by citrate synthase (gltA)
2. Citric acid => Water + cis-Aconitic acid; catalysed by Citrate hydro-lyase (acnB), Citrate hydro-lyase (cis-aconitate-forming) (acnA); EC 4.2.1.3
3. cis-Aconitic acid + Water => D-threo-Isocitric acid; catalysed by Citrate hydro-lyase (cis-aconitate-forming) (acnA), Citrate hydro-lyase (acnB)
4. NADP + D-threo-Isocitric acid => Oxoglutaric acid + Carbon dioxide + NADPH; catalysed by citrate dehydrogenase (icd); EC 1.1.1.42
5. Coenzyme A + Oxoglutaric acid + NAD => NADH + Succinyl-CoA + Carbon dioxide; catalysed by 2-oxoglutarate dehydrogenase (lpd, sucB, sucA); EC 1.2.4.2
6. Adenosine diphosphate + Succinyl-CoA + Phosphate => Coenzyme A + Succinic acid + Adenosine triphosphate; catalysed by succinyl-CoA synthetase (sucD, sucC); EC 6.2.1.5
7. Succinic acid + Ubiquinone-4 => Fumaric acid + Ubiquinol-4; catalysed by succinate:quinone oxidoreductase (sdhA, sdhB, sdhD, sdhC)
8. Water + Fumaric acid => L-Malic acid; catalysed by fumarase hydratase (fumC, fumB, fumA); EC 4.2.1.2
9. L-Malic acid + NAD => NADH + Hydrogen Ion + Oxalacetic acid; catalysed by malate dehydrogenase (mdh); EC 1.1.1.37
10. Quinone + L-Malic acid => Oxalacetic acid + Hydroquinone; catalysed by Malate:quinone oxidoreductase (mqo)

Linked pathways:
ornithine metabolism (SMP00813); glycolysis and pyruvate dehydrogenase (SMP00807); Aspartate metabolism (SMP00809)

Proteins:
Aconitate hydratase 1 (acnA, P25516); lipoamide dehydrogenase (lpd, P0A9P0); succinate dehydrogenase, FeS subunit (sdhB, P07014); Fumarate hydratase class I, anaerobic (fumB, P14407); succinate:quinone oxidoreductase, FAD binding protein (sdhA, P0AC41); succinate dehydrogenase fumarate reductase, membrane anchor subunit (sdhD, P0AC44); succinate dehydrogenase (sdhC, P69054); Dihydrolipoyllysine-residue succinyltransferase component of 2-oxoglutarate dehydrogenase complex (sucB, P0AFG6); 2-oxoglutarate dehydrogenase E1 component (sucA, P0AFG3); Succinyl-CoA ligase [ADP-forming] subunit alpha (sucD, P0AGE9); Succinyl-CoA ligase [ADP-forming] subunit beta (sucC, P0A836); Fumarate hydratase class I, aerobic (fumA, P0AC33); Isocitrate dehydrogenase [NADP] (icd, P08200); Fumarate hydratase class II (fumC, P05042); Malate:quinone oxidoreductase (mqo, P33940); Citrate synthase monomer (gltA, P0ABH7); Malate dehydrogenase (mdh, P61889); Aconitate hydratase 2 (acnB, P36683)

Metabolites:
Acetyl-CoA; Adenosine diphosphate; Adenosine triphosphate; Carbon dioxide; Citric acid; Coenzyme A; D-threo-Isocitric acid; Fumaric acid; Hydrogen Ion; Hydroquinone; L-Malic acid; NAD; NADH; NADP; NADPH; Oxalacetic acid; Oxoglutaric acid; Phosphate; Quinone; Succinic acid; Succinyl-CoA; Ubiquinol-4; Ubiquinone-4; Water; cis-Aconitic acid

References:
PMID 13152052, PMID 3889909, PMID 3332995, PMID 9421904, PMID 1541275, PMID 9097039, PMID 8202364, PMID 9278503, PMID 16738553, PMID 9352899, PMID 3112144, PMID 8905232, PMID 6376123, PMID 6376124, PMID 6352260, PMID 3002435, PMID 9097040

Pathway: TCA Cycle (Ubiquinol-4) (SMP0001020, PW001004)